EXOC1: pathway-derived functional interactions
Reactome functional interaction network. Organism: Homo sapiens.

EXOC1 is acted on by [activation, same complex, shared input] RAB11A, RAB8A.
EXOC1 is acted on by [activation, shared input] RHOQ.
EXOC1 is acted on by [activation] ARF6, C2CD5, MYH9, MYO5A, RAB10, RAB13, RAB14, RAC1.
EXOC1 is acted on by [catalysis, same complex, shared input] MYO1C, RALA.
EXOC1 is functionally linked, without direction, to [same complex, same reaction] CALM3.
EXOC1 is functionally linked, without direction, to [same complex, shared input] ASAP1, CNGA2, CNGA4, CNGB1, EXOC2, EXOC3, EXOC4, EXOC5, EXOC6, EXOC7, EXOC8, PKD1, RAB11FIP3, RAB3IP, RHO.
EXOC1 is functionally linked, without direction, to [shared input] TRIP10.